MNXR133647: carbonyl reductase (NADPH)

Reaction: Unknown + NADP(+) = 2-dehydropantolactone + NADPH
Not balanced or not checked.
EC numbers: 1.1.1.184 (carbonyl reductase (NADPH))

The same reaction in each source database:
- SABIO-RK 8043: H+ + NADPH + Ketopantoyl lactone = Unknown + NADP+
